Selenocysteinyl-tRNA(Sec) biosynthesis in Shewanella baltica (strain OS195)

Class: Aminoacyl-tRNA biosynthesis

Sub-pathway: L-seryl-tRNA(Sec) from L-serine and tRNA(Sec)
Step 1 of 1: Serine--tRNA ligase, gene serS (Sbal195_2319), UniProt A9L269, EC 6.1.1.11
  tRNA(Ser) + L-serine + ATP = L-seryl-tRNA(Ser) + AMP + diphosphate + H(+) [RHEA:12292]
  tRNA(Sec) + L-serine + ATP = L-seryl-tRNA(Sec) + AMP + diphosphate + H(+) [RHEA:42580]
  Location: Cytoplasm
  Function: Catalyzes the attachment of serine to tRNA(Ser). Is also able to aminoacylate tRNA(Sec) with serine, to form the misacylated tRNA L-seryl-tRNA(Sec), which will be further converted into selenocysteinyl-tRNA(Sec).
  Evidence for the pathway: by sequence model
